Variant: COL9A3 mutation
KEGG variant 1299v1, Homo sapiens
Type: Loss of function
Gene: COL9A3  collagen type IX alpha 3 chain

Variations
mutations; OmimVar: 120270

Networks
Cytoskeleton in muscle cells (nt06539)

Diseases
Multiple epiphyseal dysplasia (H00476)
Stickler syndrome (H02072)
Intervertebral disc disease (H02539)

References
Dennis EP et al. Multiple epiphyseal dysplasia and related disorders: Molecular genetics, disease mechanisms, and therapeutic avenues. Dev Dyn 250:345-359 (2021) doi:10.1002/dvdy.221
Faletra F et al. Autosomal recessive Stickler syndrome due to a loss of function mutation in the COL9A3 gene. Am J Med Genet A 164A:42-7 (2014) doi:10.1002/ajmg.a.36165
